Organism: Saccharomyces cerevisiae S288C
Source: YeastCyc 27.5

Reactions in order:
1. pyridoxine [out] + H+ [out] => pyridoxine [in] + H+ [in] (location: out to in, plasma membrane (sensu Fungi))
   enzyme: pyridoxine:proton symporter, encoded by TPN1 (YGL186C); evidence: experimental, PMID 12649274
2. ATP + pyridoxine => H+ + ADP + pyridoxine 5'-phosphate (EC 2.7.1.35)
   enzyme: pyridoxine kinase, encoded by BUD16 (YEL029C); evidence: computational, experimental, PMID 15483325, 17696614
   enzyme: putative pyridoxal kinase, encoded by BUD17 (YNR027W)
3. oxygen + pyridoxine 5'-phosphate => hydrogen peroxide + pyridoxal 5'-phosphate (EC 1.4.3.5)
   enzyme: pyridoxine 5'-phosphate oxidase, encoded by PDX3 (YBR035C); cofactors: FMN; evidence: experimental, PMID 7896706
   follows step 1
4. NADP+ + pyridoxine <=> H+ + NADPH + pyridoxal (EC 1.1.1.65)
   enzyme: pyridoxine 4-dehydrogenase/pyridoxal reductase, encoded by YPR127W; evidence: experimental, PMID 3076441
   follows step 1
5. ATP + pyridoxal => H+ + ADP + pyridoxal 5'-phosphate (EC 2.7.1.35)
   enzyme: pyridoxal kinase, encoded by BUD16 (YEL029C)
   enzyme: putative pyridoxal kinase, encoded by BUD17 (YNR027W)
   follows step 3
6. pyridoxal 5'-phosphate + an [HMP-P synthase]-L-lysine => an [HMP-P synthase]-(PLP-imine)-L-lysine + H2O + H+
   no enzyme is linked to this step in the database
   follows step 3
7. an [HMP-P synthase]-(PLP-imine)-L-lysine + [an HMP-P synthase]-L-histidine + 4 H2O + 2 Fe3+ => 4-amino-2-methyl-5-(phosphooxymethyl)pyrimidine + an [HMP-P synthase]-3-(2-hydroxyacetyl)-L-alanine + 3-oxopropanoate + 2 Fe2+ + 2 H+ + an [HMP-P synthase]-L-lysine
   enzyme: 4-amino-2-methyl-5-phosphomethylpyrimidine synthase, encoded by THI5 (YFL058W); cofactors: Fe2+; evidence: experimental, PMID 22568620, 12777485, 23048037
8. 4-amino-2-methyl-5-(phosphooxymethyl)pyrimidine + ATP => 4-amino-2-methyl-5-(diphosphomethyl)pyrimidine + ADP (EC 2.7.4.7)
   enzyme: HMP-P kinase, encoded by THI20 (YOL055C); evidence: experimental, PMID 15967475, 21904031, 18028398
   enzyme: putative phosphomethylpyrimidine kinase, encoded by THI22 (YPR121W)
   enzyme: hydroxymethylpyrimidine phosphate (HMP-P) kinase, encoded by THI21 (YPL258C); evidence: experimental, PMID 10383756, 15614489

Genes (15): TPN1, BUD16, BUD17, PDX3, YPR127W, THI5, THI20, THI22, THI21, ADE4, YLR456W, YPR172W, THI11, THI12, THI13

This is the pathway 4-amino-2-methyl-5-diphosphomethylpyrimidine biosynthesis II

Identifier: PWY-7282
Pathway class: 4-amino-2-methyl-5-diphosphomethylpyrimidine biosynthesis
Linked pathways: 4-amino-2-methyl-5-(diphosphomethyl)pyrimidine -> thiamine diphosphate biosynthesis IV (eukaryotes); pyridoxal 5'-phosphate -> pyridoxal 5'-phosphate biosynthesis II; 5-phospho-α-D-ribose 1-diphosphate -> PRPP biosynthesis; 4-amino-2-methyl-5-(phosphooxymethyl)pyrimidine -> hydroxymethylpyrimidine salvage
Evidence: experimental
References: PMID 18161008, 10706422, 10705981, 14570482, 8528151, 12777485, 11971684, 7896706, 3076441, 10383756, 15614489, 18028398, 3048267, 22568620, 23048037

Summary:
The formation of the two heterocyles involved in the biosynthesis of thiamine diphosphate (vitamin B1), i.e. the thiazole (see thiamine diphosphate biosynthesis IV (eukaryotes)) and pyrimidine moiety (this pathway), in Saccharomyces cerevisiae diverge significantly from their bacterial counterparts (see thiazole component of thiamine diphosphate biosynthesis I, 4-amino-2-methyl-5-diphosphomethylpyrimidine biosynthesis I) [PMID 18161008]. Whereas the biosynthetic route of the thiazole heterocycle is conserved between plants and fungi, the pyrimidine component, i.e. 4-amino-2-methyl-5-(phosphooxymethyl)pyrimidine is biosynthesized differently even between plants and fungi [PMID 12777485, 14570482].

In dependence on physiological conditions Saccharomyces cerevisiae appears to employ two different pathways leading to the pyrimidine moiety of thiamine diphosphate. In the presence of oxygen (aerobic branch - this pathway) radioactive labeling clearly indicated pyridoxine as a main intermediate in the generation of the pyrimidine heterocycle of thiamine diphosphate [PMID 8528151]. In the absence of oxygen (anaerobic conditions) radioactive pyridoxine is not incorporated into thiamine diphosphate [PMID 10706422, 10705981] and the THI5 gene family, encoding a key enzyme in the aerobic branch of the pyrimidine moiety, is not involved at all [PMID 12777485]. However, the pathway has not yet been investigated in detail and remains to be elucidated.

Under aerobic conditions the pathway proceeds from 5-phospho-α-D-ribose 1-diphosphate [PMID 6376509] via 2'-hydroxypyridoxol towards pyridoxine. The exact reaction sequence and corresponding enzymes remain to be demonstrated, however it has been shown that 2'-hydroxypyridoxol is a definite intermediate of the pathway [PMID 11971684]. From pyridoxine the biosynthesis of pyridoxal 5'-phosphate, a main co-substrate for the HMP-P synthase forming 4-amino-2-methyl-5-(phosphooxymethyl)pyrimidine, may proceed via different routes. The reaction sequence has not been determined but the enzymes, i.e. pyridoxine/pyridoxal kinase [PMID 17696614], pyridoxine 5'-phosphate oxidase [PMID 7896706] and pyridoxine 4-dehydrogenase/pyridoxal reductase [PMID 3076441] have been shown to be involved in the biosynthetic route towards thiamine diphosphate. Several pathways (see pyridoxal 5'-phosphate biosynthesis II, hydroxymethylpyrimidine salvage) involved in synthesizing 4-amino-2-methyl-5-(phosphooxymethyl)pyrimidine precursors may feed into the 4-amino-2-methyl-5-(phosphooxymethyl)pyrimidine pathway [PMID 10383756, 15614489] but have been considered salvage or independent pathways with only marginal effects on the de novo biosynthesis of thiamine diphosphate [PMID 18028398].

A number of authors reported conclusive proofs that L-histidine constitutes one of the main components forming 4-amino-2-methyl-5-(phosphooxymethyl)pyrimidine, however the source of L-histidine remained elusive [PMID 3048267, 8528151, 14570482, 12777485]. More recently this puzzle could be resolved by demonstrating in Candida and Saccharomyces that in an unprecedented biochemical process the 4-amino-2-methyl-5-phosphomethylpyrimidine synthase (THI5) catalyzes the last step in the pathway as a single-turnover (suicide) enzyme donating an internal L-histidine residue (His-66) to the reaction [PMID 22568620, 23048037].
